Organism: Homo sapiens
Source: DisGeNet, disease

Members (8):
1. CAVIN2, ECE1, EDN3, EDNRB, GDNF, NRG1, RET, UTP25

Category: Aganglionosis, Colonic